AMP biosynthesis via de novo pathway in Acidovorax sp. (strain JS42)

Class: Purine metabolism

Sub-pathway: AMP from IMP
Step 1 of 2: Adenylosuccinate synthetase, gene purA (Ajs_1181), UniProt A1W588, EC 6.3.4.4
  IMP + L-aspartate + GTP = N(6)-(1,2-dicarboxyethyl)-AMP + GDP + phosphate + 2 H(+) [RHEA:15753]
  Cofactors: Mg(2+)
  Location: Cytoplasm
  Function: Plays an important role in the de novo pathway of purine nucleotide biosynthesis. Catalyzes the first committed step in the biosynthesis of AMP from IMP.
  Evidence for the pathway: by sequence model
